Reaction: alpha-Kdo-(2->4)-alpha-Kdo-(2->6)-lipid IVA (E. coli) (MNXM1104740) + dodecanoyl-pantetheine-4-phosphoryl-serine residue (MNXM726233) = alpha-Kdo-(2->4)-alpha-Kdo-(2->6)-(dodecanoyl)-lipid IVA (E. coli) (MNXM731017) + a soluble [acyl-carrier protein] (MNXM740695)
Mass and charge balanced.
Compounds:
- alpha-Kdo-(2->4)-alpha-Kdo-(2->6)-lipid IVA (E. coli) (MNXM1104740; chebi:60365), C84H148N2O37P2, charge -6, SMILES CCCCCCCCCCC[C@@H](O)CC(=O)N[C@H]1[C@H](OC[C@H]2O[C@H](OP(=O)([O-])[O-])[C@H](NC(=O)C[C@H](O)CCCCCCCCCCC)[C@@H](OC(=O)C[C@H](O)CCCCCCCCCCC)[C@@H]2O)O[C@H](CO[C@]2(C(=O)[O-])C[C@@H](O[C@]3(C(=O)[O-])C[C@@H](O)[C@@H](O)[C@@H]([C@H](O)CO)O3)[C@@H](O)[C@@H]([C@H](O)CO)O2)[C@@H](OP(=O)([O-])[O-])[C@@H]1OC(=O)C[C@H](O)CCCCCCCCCCC
- dodecanoyl-pantetheine-4-phosphoryl-serine residue (MNXM726233; chebi:65264), C26H47N3O9PS*2, charge -1, SMILES [*]N[C@@H](COP(=O)([O-])OCC(C)(C)[C@@H](O)C(=O)NCCC(=O)NCCSC(=O)CCCCCCCCCCC)C([*])=O
- alpha-Kdo-(2->4)-alpha-Kdo-(2->6)-(dodecanoyl)-lipid IVA (E. coli) (MNXM731017; chebi:61524), C96H170N2O38P2, charge -6, SMILES CCCCCCCCCCCC(=O)O[C@H](CCCCCCCCCCC)CC(=O)N[C@H]1[C@H](OC[C@H]2O[C@H](OP(=O)([O-])[O-])[C@H](NC(=O)C[C@H](O)CCCCCCCCCCC)[C@@H](OC(=O)C[C@H](O)CCCCCCCCCCC)[C@@H]2O)O[C@H](CO[C@]2(C(=O)[O-])C[C@@H](O[C@]3(C(=O)[O-])C[C@@H](O)[C@@H](O)[C@@H]([C@H](O)CO)O3)[C@@H](O)[C@@H]([C@H](O)CO)O2)[C@@H](OP(=O)([O-])[O-])[C@@H]1OC(=O)C[C@H](O)CCCCCCCCCCC
- a soluble [acyl-carrier protein] (MNXM740695; metacycM:ACP), C14H25N3O8PS*2, charge -1, SMILES [*]N[C@@H](COP(=O)([O-])OCC(C)(C)[C@@H](O)C(=O)NCCC(=O)NCCS)C([*])=O

The same reaction in each source database:
- MetaCyc: a dodecanoyl-[acp] + alpha-Kdo-(2->4)-alpha-Kdo-(2->6)-lipid IVA (E. coli) => alpha-Kdo-(2->4)-alpha-Kdo-(2->6)-(lauroyl)-lipid IVA (E. coli) + a soluble [acyl-carrier protein]

Names: Kdo2-lipid IVA acyltransferase
EC numbers: 2.3.1.241 (Kdo2-lipid IVA acyltransferase)
Source identifiers: MetaCyc LAUROYLACYLTRAN-RXN
MetaNetX MNXR116017
